# GABAA receptor γ3 subunit
Class: ligand-gated ion channel
Family: GABAA receptors
Genes: human GABRG3; mouse Gabrg3; rat Gabrg3

Ligands:
1. TBPS (channel blocker, non-selective; human)
2. picrotoxin (channel blocker, non-selective; human)